# Xanthinin
KEGG compound C09602

[Properties]
- Formula: C17H22O5
- Exact mass: 306.1467
- Mol weight: 306.35

[Classification]
- Phytochemical compounds > Terpenoids > Sesquiterpenoids (C15) > Guaianolide

[Cross-references]
- CAS: 580-49-4
- PubChem: 11793
- ChEBI: 10061
- KNApSAcK: C00000313
- J-GLOBAL: J55.576B
